MNXR155186: Transport of 15(S)-HEPE, Diffusion

Reaction: (15S)-hydroxy-(5Z,8Z,11Z,13E,17Z)-eicosapentaenoate [side 1] = (15S)-hydroxy-(5Z,8Z,11Z,13E,17Z)-eicosapentaenoate [side 2]
Mass and charge balanced. Transport between compartments.
Compounds:
- (15S)-hydroxy-(5Z,8Z,11Z,13E,17Z)-eicosapentaenoate (MNXM33490; chebi:132087), C20H29O3, charge -1, SMILES CC/C=C\C[C@H](O)/C=C/C=C\C/C=C\C/C=C\CCCC(=O)[O-]

The same reaction in each source database:
- BiGG CE7082UPKt (Transport of 15(S)-HEPE, Diffusion): 15(S)-HEPE [cytosol] = 15(S)-HEPE [extracellular]
- BiGG EX_CE7082_e (Exchange of 15(S)-HEPE): 15(S)-HEPE [model boundary] = 15(S)-HEPE [extracellular]
- VMH CE7082UPKt: 15S-hydroxy-5Z,8Z,11Z,13E,17Z-eicosapentaenoic acid [extracellular] => 15S-hydroxy-5Z,8Z,11Z,13E,17Z-eicosapentaenoic acid [cytosol]
